A KEGG ortholog group

Functional classification
  KEGG Orthology (KO) > Brite Hierarchies > Protein families: signaling and cellular processes > Transporters
  Transporters > Other transporters > Transmembrane electron carriers

The ortholog described above: Tat-targeted selenate reductase subunit YnfH
KEGG ortholog K07312
Symbol: ynfH

Genes in model organisms
  Escherichia coli K-12 MG1655: ynfH

Cross-references
  COG: COG3302
  TC: 5.A.3.3.1

References
  Lubitz SP and Weiner JH. The Escherichia coli ynfEFGHI operon encodes polypeptides which are paralogues of dimethyl sulfoxide reductase (DmsABC). Arch Biochem Biophys 418:205-16 (2003) PMID:14522592
